Organism: Escherichia coli K-12 MG1655
Source: RegulonDB 14.5
Location: 3150818-3151984, reverse strand
Promoter sequences: the transcription start is the capital letter

Genes in order:
1. exbB (b3006): Ton complex subunit ExbB
2. exbD (b3005): Ton complex subunit ExbD

Transcription units:
- exbD, from promoter exbDp, start -147 from exbD, sequence ttagcaacggcaatcggcctcgtggcagcgattcctgcggtcgttatctataacgtatttGcacgccagattggcggcttt; repressed by [2Fe-2S] cluster; ends at a mapped terminator. Weak evidence, PMID 2670903, 7642501.
- exbB, exbD, from promoter exbBp (sigma70), start -30 from exbB, sequence atgcaaatagtaatgagaacgactatcaattcgacgtcgttttgatattattatgcgcagAttttgtgacttgcgtcctgg; repressed by [2Fe-2S] cluster; ends at a mapped terminator. Weak evidence, PMID 2670903, 7642501.

Operon: exbBD
